Organism: Homo sapiens

Regulation collected from pathway and interaction resources:
- Signalling regulators without a cited paper, each inhibits [this gene product]: SNCA [Wang]
- Small molecules without a cited paper, each acts on [this gene product]: 11556711, 25183872, 387447 [CancerDrugsDB]

Intercellular roles and location: intracellular

Target: PSMB11
Identifier: A5LHX3
Protein name: Proteasome subunit beta type-11